MNXR206422: reaction in the MetaNetX namespace

Reaction: FADH2 (MNXM1105762) + 2 H(+) (MNXM1) + (3S,5R)-1-pyrroline-3-hydroxy-5-carboxylic acid (MNXM31144) = FAD (MNXM1364149) + trans-4-hydroxy-L-proline (MNXM736064)
Mass and charge balanced.
Compounds:
- FADH2 (MNXM1105762; chebi:58307), C27H33N9O15P2, charge -2, SMILES CC1=CC2=C(C=C1C)N(C[C@H](O)[C@H](O)[C@H](O)COP(=O)([O-])OP(=O)([O-])OC[C@H]1O[C@@H](N3C=NC4=C3N=CN=C4N)[C@H](O)[C@@H]1O)C1=C(N2)C(=O)NC(=O)N1
- H(+) (MNXM1; mnx:PROTON), H, charge 1, SMILES [H+]
- (3S,5R)-1-pyrroline-3-hydroxy-5-carboxylic acid (MNXM31144; chebi:37005), C5H7NO3, charge 0, SMILES O=C(O)[C@H]1C[C@H](O)C=N1
- FAD (MNXM1364149; chebi:57692), C27H33N9O15P2, charge 0, SMILES CC1=CC2=C(C=C1C)N(C[C@H](O)[C@H](O)[C@H](O)COP(=O)(O)OP(=O)(O)OC[C@H]1O[C@@H](N3C=NC4=C3N=CN=C4N)[C@H](O)[C@@H]1O)C1=NC(=O)NC(=O)C1=N2
- trans-4-hydroxy-L-proline (MNXM736064; chebi:58375), C5H9NO3, charge 0, SMILES O=C([O-])[C@@H]1C[C@@H](O)C[NH2+]1

The same reaction in each source database:
- VMH PROD3: Flavin adenine dinucleotide oxidized + trans-4-hydroxy-L-proline => h + Flavin adenine dinucleotide reduced + L-1-Pyrroline-3-hydroxy-5-carboxylate
- VMH PROD3i: Flavin adenine dinucleotide oxidized + trans-4-hydroxy-L-proline => h + Flavin adenine dinucleotide reduced + L-1-Pyrroline-3-hydroxy-5-carboxylate
